Regulon: Thr_leader regulon
Species: Shewanella piezotolerans WP3
Database: RegPrecise 3
Biological process: Threonine biosynthesis
Regulator family: RF00506
Regulog: Thr_leader - Shewanellaceae
Regulator type: RNA regulatory element
Size: 3 genes in 1 operons
Method: comparative genomics reconstruction; positions are relative to the first gene's start codon

Regulated operons:
Operon thrA-thrB-thrC
  Element: GCCATCAGTTAATGA... at -158 (score 45.6)
  thrA (swp_3750): Aspartokinase (EC 2.7.2.4) / Homoserine dehydrogenase (EC 1.1.1.3)
  thrB (swp_3749): Homoserine kinase (EC 2.7.1.39)
  thrC (swp_3748): Threonine synthase (EC 4.2.3.1)
